perphenazine GABA ester
Homo sapiens, Comparative Toxicogenomics Database, MeSH C539977

Perphenazine GABA ester results in increased expression of protein:
- PRL (PMID 20921890)

Interactions in context:
- perphenazine GABA ester binds to and results in decreased activity of DRD2 protein alternative form (PMID 18757185)
- perphenazine GABA ester binds to and results in decreased activity of HTR2A protein (PMID 18757185)
